Reaction: alpha-D-xylulofuranose (MNXM1371293) = beta-D-xylose (MNXM5071)
Mass and charge balanced.

The same reaction in each source database:
- ModelSEED: beta-D-Xylose = D-Lyxulose

Names: D-xylose aldose-ketose-isomerase; D-xylose isomerase; D-xylose ketoisomerase; D-xylose ketol-isomerase; R01432; xylose isomerase
EC numbers: 5.3.1.5 (xylose isomerase)
Source identifiers: ModelSEED rxn15192
MetaNetX MNXR173196
